Oleandrose
KEGG compound C08237
Also called: beta-L-Oleandropyranose

Properties
Formula: C7H14O4
Exact mass: 162.0892
Mol weight: 162.18

Classification
Nucleotide sugars [br08020.html] > Monosaccharides vs nucleotides

Cross-references
CAS: 6786-76-1
PubChem: 10436
NIKKAJI: J252.789H
